Heme O biosynthesis in Acidiphilium cryptum (strain JF-5)

Class: Porphyrin-containing compound metabolism

Sub-pathway: heme O from protoheme
Step 1 of 1: Protoheme IX farnesyltransferase, gene ctaB (Acry_2165), UniProt A5G0I2, EC 2.5.1.141
  heme b + (2E,6E)-farnesyl diphosphate + H2O = Fe(II)-heme o + diphosphate [RHEA:28070]
  Location: Cell inner membrane; Multi-pass membrane protein
  Function: Converts heme B (protoheme IX) to heme O by substitution of the vinyl group on carbon 2 of heme B porphyrin ring with a hydroxyethyl farnesyl side group.
  Evidence for the pathway: by sequence model
